MNXR203583: reaction in the MetaNetX namespace

Reaction: FADH2 (MNXM1105762) + 2 H(+) (MNXM1) + 2-oxohexanoate (MNXM3161) = FAD (MNXM1364149) + (2R)-hydroxyhexanoate (MNXM1412170)
Mass and charge balanced.

The same reaction in each source database:
- Rhea 82491: (2R)-hydroxyhexanoate + FAD + H(+) = 2-oxohexanoate + FADH2
